Reaction catalysed:
- anhydrotetracycline + NADPH + O2 + H(+) = 5a,11a-dehydrotetracycline + NADP(+) + H2O
Rhea reactions: anhydrotetracycline + NADPH + O2 + H(+) = 5a,11a-dehydrotetracycline + NADP(+) + H2O (RHEA:11976)
Cofactors recorded on its proteins: FAD (2)
Pathways recorded on its proteins:
- Antibiotic biosynthesis; oxytetracycline biosynthesis (2)

Swiss-Prot proteins (2 in 2 organisms):
- Streptomyces rimosus: otcC (Q58PK7)
- Streptomyces rimosus subsp. rimosus (strain ATCC 10970 / DSM 40260 / JCM 4667 / NRRL 2234): oxyS (L8EUQ6)

This is EC 1.14.13.38, anhydrotetracycline 6-monooxygenase.
Other names: anhydrotetracycline monooxygenase; anhydrotetracycline oxygenase; ATC oxygenase
Class: Oxidoreductases (EC 1.-.-.-) > Acting on paired donors, with incorporation or reduction of molecular oxygen. The oxygen incorporated need not be derived from O2 (EC 1.14.-.-) > With NADH or NADPH as one donor, and incorporation of one atom of oxygen (EC 1.14.13.-)
Comments:
- The enzyme, characterized from the bacterium Streptomyces rimosus, participates in the biosynthesis of tetracycline antibiotics.
- It can also catalyze EC 1.14.13.234.
